Isopentenyl diphosphate biosynthesis via DXP pathway in Anaplasma marginale (strain Florida)

Class: Isoprenoid biosynthesis

Sub-pathway: isopentenyl diphosphate from 1-deoxy-D-xylulose 5-phosphate
Step 1 of 6: 1-deoxy-D-xylulose 5-phosphate reductoisomerase, gene dxr (AMF_548), UniProt B9KIT5, EC 1.1.1.267
  1-deoxy-D-xylulose 5-phosphate + NADPH + H(+) => 2-C-methyl-D-erythritol 4-phosphate + NADP(+) [RHEA:13717]
  Cofactors: Mg(2+), Mn(2+)
  Evidence for the pathway: by sequence model
Step 3 of 6: 4-diphosphocytidyl-2-C-methyl-D-erythritol kinase, gene ispE (AMF_366), UniProt B9KIB9, EC 2.7.1.148
  4-CDP-2-C-methyl-D-erythritol + ATP = 4-CDP-2-C-methyl-D-erythritol 2-phosphate + ADP + H(+) [RHEA:18437]
  Function: Catalyzes the phosphorylation of the position 2 hydroxy group of 4-diphosphocytidyl-2C-methyl-D-erythritol.
  Evidence for the pathway: by sequence model
Step 6 of 6: 4-hydroxy-3-methylbut-2-enyl diphosphate reductase, gene ispH (AMF_597), UniProt B9KIX9, EC 1.17.7.4
  isopentenyl diphosphate + 2 oxidized [2Fe-2S]-[ferredoxin] + H2O = (2E)-4-hydroxy-3-methylbut-2-enyl diphosphate + 2 reduced [2Fe-2S]-[ferredoxin] + 2 H(+) [RHEA:24488]
  dimethylallyl diphosphate + 2 oxidized [2Fe-2S]-[ferredoxin] + H2O = (2E)-4-hydroxy-3-methylbut-2-enyl diphosphate + 2 reduced [2Fe-2S]-[ferredoxin] + 2 H(+) [RHEA:24825]
  Cofactors: [4Fe-4S] cluster
  Function: Catalyzes the conversion of 1-hydroxy-2-methyl-2-(E)-butenyl 4-diphosphate (HMBPP) into a mixture of isopentenyl diphosphate (IPP) and dimethylallyl diphosphate (DMAPP). Acts in the terminal step of the DOXP/MEP pathway for isoprenoid precursor biosynthesis.
  Evidence for the pathway: by sequence model
